Organism: Azorhizobium caulinodans (strain ATCC 43989 / DSM 5975 / JCM 20966 / LMG 6465 / NBRC 14845 / NCIMB 13405 / ORS 571)

Sub-pathway: LL-2,6-diaminopimelate from (S)-tetrahydrodipicolinate (succinylase route)
Step 3 of 3: Succinyl-diaminopimelate desuccinylase, gene dapE (AZC_0552), UniProt A8IMH3, EC 3.5.1.18
  N-succinyl-(2S,6S)-2,6-diaminopimelate + H2O = (2S,6S)-2,6-diaminopimelate + succinate [RHEA:22608]
  Cofactors: Zn(2+), Co(2+)
  Function: Catalyzes the hydrolysis of N-succinyl-L,L-diaminopimelic acid (SDAP), forming succinate and LL-2,6-diaminopimelate (DAP), an intermediate involved in the bacterial biosynthesis of lysine and meso-diaminopimelic acid, an essential component of bacterial cell walls.
  Evidence for the pathway: by sequence model

Pathway: L-lysine biosynthesis via DAP pathway (amino-acid biosynthesis) in Azorhizobium caulinodans (strain ATCC 43989 / DSM 5975 / JCM 20966 / LMG 6465 / NBRC 14845 / NCIMB 13405 / ORS 571).
